Syk: innate immunity interactions
Curated in InnateDB. Organism: Mus musculus.

- CLEC9A interacts with Syk (physical association). pull down, macrophage, ascites, PMID 18408006
- Complex of 3 interactors (physical association). coimmunoprecipitation, macrophage, bone marrow, PMID 17353363
- Complex of 5 interactors (physical association; Vav1 dna). anti bait coimmunoprecipitation, macrophage, ascites, PMID 20439986
- Fyn physically interacts with Syk (physical interaction). gst pull down, B cell, B-lymphoma cell line, PMID 7797565
- Il15ra physically interacts with Syk (physical interaction). coimmunoprecipitation, mast cell, bone marrow, PMID 12734349
- Lyn physically interacts with Syk (physical interaction). gst pull down, B cell, B-lymphoma cell line, PMID 7797565; coimmunoprecipitation, B cell, B-cell lymphoma cell, PMID 7797565
- Phosphorylation of Shc1 by Syk (phosphorylation; Shc1 as enzyme target, Syk as enzyme). in-gel kinase assay, B cell, Burkitt lymphoma cell line, PMID 9199344
- Phosphorylation of Tuba4a by Syk (phosphorylation; Syk as enzyme, Tuba4a as enzyme target). in-gel kinase assay, B cell, B-cell lymphoma cell, PMID 8617742
- Phosphorylation of SLC4A1 by Syk (phosphorylation; Syk as enzyme, SLC4A1 as enzyme target). in-gel kinase assay, B cell, B-cell lymphoma cell, PMID 8617742
- Pou2f2 interacts with Syk (physical association; Syk dna). chromatin immunoprecipitation assay, B cell, B-lymphoma cell line, PMID 24688485
- Syk interacts with CLEC4D (physical association). anti bait coimmunoprecipitation, macrophage, ascites, PMID 22689578
- Syk interacts with Clec4d (physical association). anti bait coimmunoprecipitation, macrophage, ascites, PMID 22689578
- Syk interacts with Clec7a (physical association). pull down, macrophage, ascites, PMID 18200499; coimmunoprecipitation, B-cell lymphoma cell, PMID 15845454; pull down, macrophage, ascites, PMID 18408006; anti bait coimmunoprecipitation, macrophage, ascites, PMID 22689578
- Syk interacts with Myd88 (physical association). coimmunoprecipitation, peritoneal macrophage, PMID 20639876; anti bait coimmunoprecipitation, macrophage, bone marrow, PMID 20639876
- Syk interacts with Plcg2 (physical association). coimmunoprecipitation, B cell, B-cell lymphoma cell, PMID 19150402
- Syk interacts with Ticam1 (physical association). coimmunoprecipitation, peritoneal macrophage, PMID 20639876; anti bait coimmunoprecipitation, macrophage, bone marrow, PMID 20639876
- Syk physically interacts with Abl1 (physical interaction). gst pull down, B cell, B-lymphoma cell line, PMID 7797565
- Syk physically interacts with Blk (physical interaction). gst pull down, B cell, B-lymphoma cell line, PMID 7797565
- Syk physically interacts with Cd247 (physical interaction). affinity chromatography technology, monocyte, spleen, PMID 15143214
- Syk physically interacts with Crk (physical interaction). gst pull down, B cell, B-lymphoma cell line, PMID 7797565
- Syk physically interacts with Gab2 (physical interaction). coimmunoprecipitation, mast cell, bone marrow, PMID 16456001; unspecified method, PMID 11895767
- Syk physically interacts with Itgb3 (physical interaction). coimmunoprecipitation, macrophage, bone marrow, PMID 17353363
- Syk physically interacts with NFAM1 (physical interaction). affinity chromatography technology, monocyte, spleen, PMID 15143214
- Syk physically interacts with Nfam1 (physical interaction). affinity chromatography technology, monocyte, spleen, PMID 15143214
- Syk physically interacts with Shc1 (physical interaction). coimmunoprecipitation, B cell, Burkitt lymphoma cell line, PMID 9199344
- Syk physically interacts with Src (physical interaction). coimmunoprecipitation, macrophage, bone marrow, PMID 17353363
- Syk physically interacts with Tuba4a (physical interaction). coimmunoprecipitation, B cell, B-cell lymphoma cell, PMID 8617742
- Syk physically interacts with Wipf1 (physical interaction). coimmunoprecipitation, mast cell, bone marrow, PMID 14757742
- TRAIP interacts with Syk (physical association). two hybrid, PMID 19151749; pull down, epithelial cell, breast adenocarcinoma cell line, PMID 19151749; anti tag coimmunoprecipitation, epithelial cell, breast adenocarcinoma cell line, PMID 19151749